ZNF280B (zinc finger protein 280B)
Signalling relations curated in SPIKE. Organism: Homo sapiens.

- Upstream: ATM regulates (effect not stated) ZNF280B by phosphorylation [Matsuoka 2007, PMID 17525332]